EC 1.9.98.1: iron-cytochrome-c reductase (BRENDA)
Reaction: ferrocytochrome c + Fe3+ = ferricytochrome c + Fe2+
Class: Oxidoreductases > Acting on a heme group of donors > With other, known, physiological acceptors
Synonyms: iron-cytochrome c reductase, reductase, iron-cytochrome c

Protein:
- Acidithiobacillus ferrooxidans [Yates 1966]

Natural substrates and products:
- ferrocytochrome c + Fe3+ -> ferricytochrome c + Fe2+ (close association of enzyme with respiration chain); Acidithiobacillus ferrooxidans [Yates 1966]

Substrates and products:
- ferrocytochrome c + Fe3+ -> ferricytochrome c + Fe2+; Acidithiobacillus ferrooxidans [Yates 1966]

Cofactors:
- cytochrome (most highly purified fraction of the enzyme contains cytochrome c and apparently nonfunctional cytochrome b); Acidithiobacillus ferrooxidans [Yates 1966]

Metals and ions:
- Fe (hemoprotein); Acidithiobacillus ferrooxidans [Yates 1966]

Inhibitors (-):
- not inhibitory: atebrin, amytal, antimycin A; Acidithiobacillus ferrooxidans [Yates 1966]
- 2-oxo-3-phenylpropanoate (100% inhibition at 0.08 mM); Acidithiobacillus ferrooxidans [Yates 1966]
- Cr2+ (slight inhibition); Acidithiobacillus ferrooxidans [Yates 1966]
- Cu2+ (100% inhibition at 0.1 mM); Acidithiobacillus ferrooxidans [Yates 1966]
- cysteine (100% inhibition at 0.2 mM); Acidithiobacillus ferrooxidans [Yates 1966]
- Fe3+ (48% inhibition at 1 mM); Acidithiobacillus ferrooxidans [Yates 1966]
- Ni2+ (slight inhibition); Acidithiobacillus ferrooxidans [Yates 1966]
- p-hydroxymercuribenzoate (100% inhibition at 0.5 mM, inhibition can be reversed by reduced glutathione or cysteine); Acidithiobacillus ferrooxidans [Yates 1966]
- reduced glutathione (67% inhibition at 1 mM); Acidithiobacillus ferrooxidans [Yates 1966]
- Sodium sulfide; Acidithiobacillus ferrooxidans [Yates 1966]

KM:
- 0.0275 mM for ferrocytochrome c; Acidithiobacillus ferrooxidans [Yates 1966]
- 1.6 mM for Fe2+; Acidithiobacillus ferrooxidans [Yates 1966]

Specific activity:
- 0.006 µmol/min/mg; Acidithiobacillus ferrooxidans [Yates 1966]

pH optimum:
- 5.7-6.2; Acidithiobacillus ferrooxidans [Yates 1966]

pH range:
- 5-6.7 (pH 5: about 50% of maximum activity, pH 6.7: about 25% of maximum activity); Acidithiobacillus ferrooxidans [Yates 1966]

Thermal stability:
- 0.5 °C (several weeks, no loss of activity); Acidithiobacillus ferrooxidans [Yates 1966]
- 100 °C (1 min, complete loss of activity); Acidithiobacillus ferrooxidans [Yates 1966]
- 22 °C (8 h, no loss of activity); Acidithiobacillus ferrooxidans [Yates 1966]
- 40 °C (20 min, 10% loss of activity); Acidithiobacillus ferrooxidans [Yates 1966]
- 60 °C (5 min, 46% loss of activity); Acidithiobacillus ferrooxidans [Yates 1966]
- 90 °C (1 min, 74% loss of activity); Acidithiobacillus ferrooxidans [Yates 1966]

Storage:
- 0-5°C, several weeks without loss of activity; Acidithiobacillus ferrooxidans [Yates 1966]

Purification:
- partial; Acidithiobacillus ferrooxidans [Yates 1966]

References:
[Yates 1966] Yates, M.G.; Nason, A. Electron transport systems of the chemoautotroph Ferrobacillus ferrooxidans II. Purification and properties of a heat-labile iron-cytochrome c reductase (1966), J. Biol. Chem., 241, 4872-4880.